Pentose phosphate pathway in Mycoplasmoides genitalium (strain ATCC 33530 / DSM 19775 / NCTC 10195 / G37) (Mycoplasma genitalium)

Class: Carbohydrate degradation

Member: Transketolase, gene tkt (MG066), UniProt P47312, EC 2.2.1.1
  D-sedoheptulose 7-phosphate + D-glyceraldehyde 3-phosphate = aldehydo-D-ribose 5-phosphate + D-xylulose 5-phosphate [RHEA:10508]
  Cofactors: Mg(2+), Ca(2+), Mn(2+), Co(2+), thiamine diphosphate
  Function: Catalyzes the transfer of a two-carbon ketol group from a ketose donor to an aldose acceptor, via a covalent intermediate with the cofactor thiamine pyrophosphate (By similarity). Thus, catalyzes the reversible transfer of a two-carbon ketol group from sedoheptulose-7-phosphate to glyceraldehyde-3-phosphate, producing xylulose-5-phosphate and ribose-5-phosphate (By similarity).
  Evidence for the pathway: curator inference

Sub-pathway: D-ribose 5-phosphate from D-ribulose 5-phosphate (non-oxidative stage)
Step 1 of 1: Probable ribose-5-phosphate isomerase B, gene rpiB (MG396), UniProt P47636, EC 5.3.1.6
  aldehydo-D-ribose 5-phosphate = D-ribulose 5-phosphate [RHEA:14657]
  Function: Catalyzes the interconversion of ribulose-5-P and ribose-5-P.
  Evidence for the pathway: by similarity
